FOXP2: pathway-derived functional interactions
Reactome functional interaction network. Organism: Homo sapiens.

FOXP2 is acted on by [expression control] FOXA1.